Pathway: acetyl-CoA biosynthesis
Organism: Stutzerimonas stutzeri (strain A1501) (Pseudomonas stutzeri)

Class: Metabolic intermediate biosynthesis

Sub-pathway: acetyl-CoA from acetate
Step 1 of 2: Acetate kinase, gene ackA (PST_1127), UniProt A4VIM1, EC 2.7.2.1
  acetate + ATP = acetyl phosphate + ADP [RHEA:11352]
  Cofactors: Mg(2+), Mn(2+)
  Location: Cytoplasm
  Evidence for the pathway: by sequence model
